Pathway figure: Key signaling pathways involved in the regulation of hair regeneration:
Paper: Phytochemicals for Hair Health Targeting Growth Signaling Molecules in Hair Follicular Stem Cells: A New Strategy for Hair Growth. So Jeong Paik, et al. J Microbiol Biotechnol. 2025;35(NA). PMC12603380, F4
Text mining of the figure suggests these Homo sapiens genes: LAP, SHH, SMO, GSC, SUFU, APC, LRP6, LRP5

Caption: the (A) inactivated and (B) activated states of the Wnt/β-catenin signaling pathway, (C) activated and inactivated states of the Shh signaling pathway, and (D) activated and inactivated states of the JAK-STAT signaling pathway
